Olfr796 (MGI:MGI:3030630)
Organism: Mus musculus
Type: Gene Ontology causal activity model

Annotated activities:
- Or10p1 acts causally upstream of or within G protein-coupled receptor signaling pathway [sequence alignment: PMID 14611657]
- Or10p1 acts causally upstream of or within sensory perception of smell [sequence alignment: PMID 14611657]
- Or10p1 has olfactory receptor activity [sequence alignment: PMID 14611657]
Other statements:
- Or10p1 (located in membrane) [sequence alignment: PMID 14611657]